Reaction: benzoate + agmatine = N(4)-benzoylagmatine + H2O
Mass and charge balanced.

The same reaction in each source database:
- KEGG: Benzoylagmatine + H2O <=> Benzoate + Agmatine
- MetaCyc: H2O + benzoylagmatine = agmatine + benzoate
- Rhea: N(4)-benzoylagmatine + H2O = agmatine + benzoate
- ModelSEED: H2O + Benzoylagmatine = Agmatine + Benzoate

Names: benzoylagmatine amidohydrolase; Benzoylagmatine amidohydrolase; R01425; acylagmatine amidase; acylagmatine amidohydrolase; acylagmatine deacylase
EC numbers: 3.5.1.40 (acylagmatine amidase)
Source identifiers: KEGG R01425, MetaCyc ACYLAGMATINE-AMIDASE-RXN, Rhea 15065, ModelSEED rxn01038
MetaNetX MNXR106985
